Tbx21: innate immunity interactions
Curated in InnateDB. Organism: Mus musculus.

Nr3c1 physically associates with Tbx21 (physical association). coimmunoprecipitation, T-lymphocyte, PMID 17215482
Nr3c1 physically associates with Tbx21 (physical association). coimmunoprecipitation, lymphocyte, PMID 17215482
Pcgf2 (Mel-18) physically associates with the Tbx21 promoter (physical association). chromatin immunoprecipitation assay, T-helper 2 cell, PMID 21624129